Pathway: protein lipoylation via endogenous pathway
Organism: Acidovorax ebreus (strain TPSY) (Diaphorobacter sp. (strain TPSY))

Class: Protein modification

Sub-pathway: protein N(6)-(lipoyl)lysine from octanoyl-[acyl-carrier-protein]
Step 2 of 2: Lipoyl synthase, gene lipA (Dtpsy_0293), UniProt B9MB93, EC 2.8.1.8
  [[Fe-S] cluster scaffold protein carrying a second [4Fe-4S](2+) cluster] + N(6)-octanoyl-L-lysyl-[protein] + 2 oxidized [2Fe-2S]-[ferredoxin] + 2 S-adenosyl-L-methionine + 4 H(+) = [[Fe-S] cluster scaffold protein] + N(6)-[(R)-dihydrolipoyl]-L-lysyl-[protein] + 4 Fe(3+) + 2 hydrogen sulfide + 2 5'-deoxyadenosine + 2 L-methionine + 2 reduced [2Fe-2S]-[ferredoxin] [RHEA:16585]
  Cofactors: [4Fe-4S] cluster
  Location: Cytoplasm
  Evidence for the pathway: by sequence model
